Hybrid Models Identified a 12-Gene Signature for Lung Cancer Prognosis and Chemoresponse Prediction
Hybrid Models Identified a 12-Gene Signature for Lung Cancer Prognosis and Chemoresponse Prediction. Ying-Wooi Wan, et al. PLoS One. 2010;5(8):e12222. PMC2923187, F8

(A) Using core analysis from Ingenuity Pathway Analysis (IPA), curated interactions were revealed among the identified signature genes and major lung cancer signaling pathways. (B) Six of the 12 signature genes also exhibited various curated interactions with eight prominent lung cancer hallmarks with Pathway Studio 7.0.

Possible Homo sapiens genes, matched automatically to the figure's text: CCL5, IFNG, IL1B, IGF1, INS, TNF, ILK, APP, PDPK1, ATP6V0D1, ELAVL1, SMPD1, STK24, AKT1, ANP32B, PMS2, ANP32A, RANBP2, XPO1, EGFR, KRAS, DLC1, PKLR, TP53, E2F4, E2F5
